OR2AE1 (olfactory receptor, family 2, subfamily AE, member 1)
Signalling relations curated in SPIKE. Organism: Homo sapiens.

- Member of: Olfactory receptors-F2 (family)